Acrylic acid
KEGG compound C00511
Also called: Propenoate; Acrylate; 2-Propenoic acid; Vinylformic acid

Properties
  Formula: C3H4O2
  Exact mass: 72.0211
  Mol weight: 72.06

Reactions
  S,S-Dimethyl-beta-propiothetin <=> Dimethyl sulfide + Acrylic acid (R02574, EC 4.4.1.3)
  Acrylonitrile + 2 H2O <=> Acrylic acid + Ammonia (R05358, EC 3.5.5.7)
  2-Hydroxy-6-oxoocta-2,4,7-trienoate + H2O <=> 2-Hydroxy-2,4-pentadienoate + Acrylic acid (R05362, EC 3.7.1.9)
  Acetyl-CoA + Acrylic acid <=> Acetate + Propenoyl-CoA (R05509, EC 2.8.3.12)
  Acrylic acid + Ammonia <=> Acrylamide + H2O (R05551, EC 3.5.1.4)
  Propanoate + NAD+ <=> Acrylic acid + NADH + H+ (R13136, EC 1.3.1.125)
  Acrylic acid <=> Propenoyl-CoA (R13454)
  Acrylic acid <=> Propanoate (R13556, EC 1.3.-.-)

Pathways
  Propanoate metabolism (map00640)
  Styrene degradation (map00643)
  Sulfur metabolism (map00920)
  Metabolic pathways (map01100)
  Microbial metabolism in diverse environments (map01120)
  Degradation of aromatic compounds (map01220)
  Sulfur cycle (map01320)

Modules
  Dimethylsulfoniopropionate (DMSP) degradation, cleavage pathway, DMSP => acrylate => acetyl-CoA (M00992)

Classification
  Lipids > FA  Fatty acyls > FA01 Fatty Acids and Conjugates > FA0103 Unsaturated fatty acids > Monounsaturated fatty acids

Cross-references
  CAS: 79-10-7
  PubChem: 3794
  ChEBI: 18308 37080
  LIPIDMAPS: LMFA01030193
  KNApSAcK: C00034423
  PDB-CCD: AKR[PDBj]
  J-GLOBAL: J1.493A
